Lipopolysaccharide Biosynthesis / Recycling in an organism that the file does not name
Subsystem of Published model iMA945, a genome-scale metabolic model of an organism that the file does not name. It holds 47 reactions.
The model file names no subsystems; reactions are grouped by the subsystem or pathway that their identifiers have in BiGG, VMH, KEGG or MetaCyc, so a group may be only a fragment of its pathway.

1. arabinose modified core oligosaccharide lipid A transport via vector (periplasm to extracellular) (ACOLIPAtex)
   acolipa [periplasm] → acolipa [extracellular]

2. core oligosaccharide lipid A transport via ABC system (periplasm) (COLIPAabcpp)
   atp [cytoplasm] + colipa [cytoplasm] + h2o [cytoplasm] → adp [cytoplasm] + colipa [periplasm] + h [cytoplasm] + pi [cytoplasm]

3. core oligosaccharide lipid A transport via vector (periplasm to extracellular) (COLIPAtex)
   colipa [periplasm] → colipa [extracellular]

4. core oligosaccharide lipid A:hexadecanoate transferase (n-C16:0) (extracellular membrane) (LIPAHT2ex)
   colipa + h + hdca → h2o + hacolipa  (extracellular)

5. enterobacterial common antigen (x4) core oligosaccharide lipid A transport (periplasm to extracellular) (ECA4COLIPAtex)
   eca4colipa [periplasm] → eca4colipa [extracellular]

6. enterobacterial common antigen transferase (flippase, cytoplasm to periplasm)Lipopolysaccharide Biosynthesis / Recycling (ECAtpp)
   unagamuf [cytoplasm] → unagamuf [periplasm]

7. enterobacterial common antigen polymerase (periplasm) (ECAP1pp)
   2 unagamuf → eca2und + h + udcpdp  (periplasm)

8. enterobacterial common antigen polymerase (periplasm) (ECAP2pp)
   eca2und + unagamuf → eca3und + h + udcpdp  (periplasm)

9. enterobacterial common antigen polymerase (periplasm) (ECAP3pp)
   eca3und + unagamuf → eca4und + h + udcpdp  (periplasm)

10. Endotoxin Synthesis (myristoyl transferase) (EDTXS2), EC 2.3.1.243
   kdo2lipid4L + myrsACP → ACP + lipa  (cytoplasm)

11. UDP-N-acetylglucosamine acyltransferase (UAGAAT), EC 2.3.1.129
   3hmrsACP + uacgam ⇌ ACP + u3aga  (cytoplasm)

12. UDP-3-O-acetylglucosamine deacetylase (UHGADA), EC 3.5.1.108
   h2o + u3aga → ac + u3hga  (cytoplasm)

13. UDP-3-O-(3-hydroxymyristoyl)glucosamine acyltransferase (U23GAAT), EC 2.3.1.191
   3hmrsACP + u3hga → ACP + h + u23ga  (cytoplasm)

14. Lipid A disaccaride synthase (LPADSS), EC 2.4.1.182
   lipidX + u23ga → h + lipidAds + udp  (cytoplasm)

15. Tetraacyldisaccharide 4'kinase (TDSK), EC 2.7.1.130
   atp + lipidAds → adp + h + lipidA  (cytoplasm)

16. 3-deoxy-D-manno-octulosonic acid transferase (MOAT), EC 2.4.99.12
   ckdo + lipidA → cmp + h + kdolipid4  (cytoplasm)

17. 3-deoxy-D-manno-octulosonic acid transferase (MOAT2), EC 2.4.99.13
   ckdo + kdolipid4 → cmp + h + kdo2lipid4  (cytoplasm)

18. UDP-sugar hydrolase (USHD), EC 3.6.1.54
   h2o + u23ga → 2 h + lipidX + ump  (cytoplasm)

19. heptosyltransferase I (LPS core synthesis) (HEPT1), EC 2.4
   adphep-LD + lipa → adp + h + hlipa  (cytoplasm)

20. heptosyltransferase II (LPS core synthesis) (HEPT2), EC 2
   adphep-LD + hlipa → adp + h + hhlipa  (cytoplasm)

21. lipid A transport via ABC system (periplasm) (LIPAabcpp)
   atp [cytoplasm] + h2o [cytoplasm] + lipa [cytoplasm] → adp [cytoplasm] + h [cytoplasm] + lipa [periplasm] + pi [cytoplasm]

22. lipid A transport via vector (periplasm to extracellular) (LIPAtex)
   lipa [periplasm] → lipa [extracellular]

23. Lipid A:hexadecanoate transferase (n-C16:0) (extracellular membrane) (LIPAHTex)
   h + hdca + lipa → h2o + halipa  (extracellular)

24. phosphoethanolamine transferase (c-C16:1) (PETNT161pp)
   lipa + pe161 → 12dgr161 + enlipa  (periplasm)

25. phosphoethanolamine lipid A transport via vector (periplasm to extracellular) (ENLIPAtex)
   enlipa [periplasm] → enlipa [extracellular]

26. phosphoethanolamine transferase (c-C16:1) (PETNT181pp)
   lipa + pe181 → 12dgr181 + enlipa  (periplasm)

27. Endotoxin Synthesis (myristoyl transferase) (EDTXS4)
   kdo2lipid4p + myrsACP → ACP + lipa_cold  (cytoplasm)

28. lipid (cold) A transport via ABC system (periplasm) (LIPACabcpp)
   atp [cytoplasm] + h2o [cytoplasm] + lipa_cold [cytoplasm] → adp [cytoplasm] + h [cytoplasm] + lipa_cold [periplasm] + pi [cytoplasm]

29. cold lipid A transport via vector (periplasm to extracellular) (CLIPAtex)
   lipa_cold [periplasm] → lipa_cold [extracellular]

30. LPS heptose kinase II (LPS core synthesis) (HEPK2)
   atp + hphhlipa → adp + h + phphhlipa  (cytoplasm)

31. 3-deoxy -D-manno-octulosonic -acid 8-phosphate synthase (KDOPS), EC 2.5.1.55
   ara5p + h2o + pep → kdo8p + pi  (cytoplasm)

32. 3-deoxy-manno-octulosonate-8-phosphatase (KDOPP), EC 3.1.3.45
   h2o + kdo8p → kdo + pi  (cytoplasm)

33. 3-deoxy-manno-octulosonate cytidylyltransferase (KDOCT2), EC 2.7.7.38
   ctp + kdo → ckdo + ppi  (cytoplasm)

34. O16 antigen (x4) core oligosaccharide lipid A transport (periplasm to extracellular) (O16A4COLIPAtex)
   o16a4colipa [periplasm] → o16a4colipa [extracellular]

35. glucosyltransferase II (LPS O16 antigen biosynthesis) (O16GLCT2)
   gfgaragund + udpg → h + o16aund + udp  (cytoplasm)

36. sedoheptulose 7-phosphate isomerase (S7PI), EC 5.3.1.28
   s7p → gmhep7p  (cytoplasm)

37. D-glycero-D-manno-heptose 7-phosphate kinase (GMHEPK)
   atp + gmhep7p → adp + gmhep17bp + h  (cytoplasm)

38. D-glycero-D-manno-heptose 1,7-bisphosphate phosphatase (GMHEPPA)
   gmhep17bp + h2o → gmhep1p + pi  (cytoplasm)

39. D-glycero-D-manno-hepose 1-phosphate adenyltransferase (GMHEPAT), EC 2.7.7.70
   atp + gmhep1p + h → adphep-DD + ppi  (cytoplasm)

40. ADP-D-glycero-D-manno-heptose epimerase (AGMHE), EC 5.1.3.20
   adphep-DD → adphep-LD  (cytoplasm)

41. undecaprenyl phosphate transport (cytoplasm to periplasm) (UDCPPtppi)
   udcpp [periplasm] → udcpp [cytoplasm]

42. undecaprenyl phosphate-L-Ara4FN transferase (UPLA4FNT)
   udcpp + udpLa4fn → uLa4fn + udp  (cytoplasm)

43. undecaprenyl phosphate-L-Ara4FN formylase (UPLA4FNF)
   h2o + uLa4fn → for + uLa4n  (cytoplasm)

44. transport (cytoplasm to periplasm) (ULA4Ntppi)
   uLa4n [cytoplasm] → uLa4n [periplasm]

45. UDP-glucuronate C-4'' decarboxylase (UDPGDC), EC 1.1.1.305
   nad + udpglcur → co2 + nadh + udpLa4o  (cytoplasm)

46. UDP-4''-ketopentose:UDP-4-amino-4-deoxy-L-arabinose aminotransferase (UDPKAAT), EC 2.6.1.87
   glu-L + udpLa4o ⇌ akg + udpLa4n  (cytoplasm)

47. UDP-L-Ara4N formyltransferase (ULA4NFT), EC 2.1.2.13
   10fthf + udpLa4n → h + thf + udpLa4fn  (cytoplasm)